polyamine oxidase (propane-1,3-diamine-forming)
Rhea reaction RHEA:25820

Enzyme classification: EC 1.5.3.14, polyamine oxidase (propane-1,3-diamine-forming)
Equation: spermidine + O2 + H2O = 4-aminobutanal + propane-1,3-diamine + H2O2
Left side:
- spermidine [spermidine(3+)]: CHEBI:57834; formula C7H22N3, charge 3; SMILES [NH3+]CCCC[NH2+]CCC[NH3+]
- O2 [dioxygen]: CHEBI:15379; formula O2, charge 0; SMILES O=O
- H2O [water]: CHEBI:15377; formula H2O, charge 0; SMILES O
Right side:
- 4-aminobutanal [4-ammoniobutanal]: CHEBI:58264; formula C4H10NO, charge 1; SMILES [NH3+]CCCC=O
- propane-1,3-diamine [trimethylenediaminium]: CHEBI:57484; formula C3H12N2, charge 2; SMILES [NH3+]CCC[NH3+]
- H2O2 [hydrogen peroxide]: CHEBI:16240; formula H2O2, charge 0; SMILES OO
Reaction SMILES (left to right): [NH3+]CCCC[NH2+]CCC[NH3+].O=O.[H]O[H]>>[H]C(=O)CCC[NH3+].[NH3+]CCC[NH3+].[H]OO[H]
Status: approved, chemically balanced.
Gene Ontology function: GO:0052900 polyamine oxidase (propane-1,3-diamine-forming) activity
Cross-references: MetaCyc RXN-10747; KEGG R01914

Enzymes curated in Swiss-Prot (2 proteins, 2 organisms):
- Heliotropium indicum (Indian heliotrope): HSO, Homospermidine oxidase (A0A8T9EMC0; physiological direction left-to-right; experimental; PMID:35212762)
- Zea mays (Maize): MPAO1, Polyamine oxidase 1 (O64411; experimental)

Literature: PMID:11258887, PMID:16406305, PMID:11164591, PMID:15592759
